# BLOC-3 complex (biogenesis of lysosome-related organelles complex 3)

Organism: Homo sapiens

## Subunits
Hermansky-Pudlak syndrome 1 protein (HPS1, UniProt Q92902). Component of multiple cytoplasmic organelles. Apparently crucial for their normal development and function. May be involved in intracellular protein sorting.
Hermansky-Pudlak syndrome 4 protein (HPS4, UniProt Q9NQG7). May function in the pathway of organelle biogenesis.